Target: OATP1B1
Class: transporter
Family: SLCO family of organic anion transporting polypeptides
Genes: human SLCO1B1

Ligands:
Approved drug: cyclosporin A (inhibitor, inhibition, non-selective; pKi 7.3; human; PMID 14530907, 22541068)
Approved drug: estrone-3-sulphate (inhibitor, inhibition; pIC50 7.2; human; PMID 20448812)
Approved drug: gemfibrozil (inhibitor, inhibition, non-selective; human; PMID 17470528)
Approved drug: rifampicin (inhibitor, inhibition, non-selective; pKi 6.0; human; PMID 22541068)
Approved drug: rifamycin SV (inhibitor, inhibition, non-selective; pKi 5.7; human; PMID 12085361)
Approved drug: pravastatin (binding, non-selective; human)
glycyrrhizin (inhibitor, inhibition, non-selective; human)
indocyanine green (inhibitor, inhibition, non-selective; human)
sarsagenin (inhibitor, inhibition; pKi 6.9; human; PMID 23571415)
[3H]estradiol-17β-glucuronide (non-selective; human)
[3H]estrone-3-sulphate (non-selective; human)